Putrescine biosynthesis via agmatine pathway in Pseudomonas savastanoi pv. phaseolicola (strain 1448A / Race 6) (Pseudomonas syringae pv. phaseolicola (strain 1448A / Race 6))

Class: Amine and polyamine biosynthesis

Sub-pathway: N-carbamoylputrescine from agmatine
Step 1 of 1: Agmatine deiminase, gene aguA (PSPPH_0153), UniProt Q48Q55, EC 3.5.3.12
  agmatine + H2O = N-carbamoylputrescine + NH4(+) [RHEA:18037]
  Evidence for the pathway: by sequence model
